Flrt1: innate immunity interactions
Curated in InnateDB. Organism: Mus musculus.

Sox2 interacts with Flrt1 (physical association; Flrt1 dna). chromatin immunoprecipitation assay, squamous epithelial cell, squamous cell carcinoma cell, PMID 24909994